# NAE1
Type: protein
Organism: Homo sapiens
Identifier: Q13564
Protein name: NEDD8-activating enzyme E1 regulatory subunit

Curated causal relations that act on it:
1. APP (Amyloid-beta precursor protein) up-regulates the activity of NAE1 by binding.
  Evidence (PMID 25568892; Homo sapiens, Alzheimer disease specific cell type): Alzheimer's disease (AD) is the gradual loss of the cognitive function due to neuronal death. Currently no therapy is available to slow down, reverse or prevent the disease. Here we analyze the existing data in literature and hypothesize that the physiological function of the Amyloid Precursor Protein (APP) is activating the AppBp1 pathway and this function is gradually lost during the progression of AD pathogenesis.
2. TRIP12 (E3 ubiquitin-protein ligase TRIP12) destabilizes NAE1 by ubiquitination; target in NAE.
  Evidence (PMID 18627766; in vitro): Our data suggest that that TRIP12 promotes degradation of APP-BP1 by catalyzing its ubiquitination, which in turn modulates the neddylation pathway.